Monoacylglycerols (cpd27528) in ModelSEED biochemistry

MetaCyc Monoacylglycerols

Formed in:
- H2O + 1-3-Diacylglycerols <=> Fatty-Acids + Monoacylglycerols (rxn22901, EC 3.1.1.-)
- H2O + 1,2-Diacyl-sn-glycerol <=> Fatty-Acids + Monoacylglycerols (rxn22902, EC 3.1.1.-)
- H2O + Diacylglycerides <=> Carboxylates + Monoacylglycerols (rxn24525, EC 3.1.1.79)
- H2O + Lysophosphatidates <=> Phosphate + Monoacylglycerols (rxn28963, EC 3.1.3.-)
- H2O + Diacylglycerides <=> H+ + Fatty-Acids + Monoacylglycerols (rxn42039, EC 3.1.1.79)
- H2O + 1,3-Diacylglycerol <=> Fatty-Acids + Monoacylglycerols (rxn44196)
Consumed in:
- H2O + Monoacylglycerols <=> Glycerol + Carboxylates (rxn24527, EC 3.1.1.79)
- H2O + Monoacylglycerols <=> H+ + Glycerol + Fatty-Acids (rxn47578)